A biochemical reaction

Equation:
(R)-Methylmalonyl-CoA <=> (S)-Methylmalonyl-CoA

Compounds:
* (S)-Methylmalonyl-CoA (C00683, C25H40N7O19P3S)
* (R)-Methylmalonyl-CoA (C01213, C25H40N7O19P3S)

Substrate-product pairs:
* (S)-Methylmalonyl-CoA / (R)-Methylmalonyl-CoA (RC00780)

Pathways:
* Valine, leucine and isoleucine degradation (map00280)
* Glyoxylate and dicarboxylate metabolism (map00630)
* Propanoate metabolism (map00640)
* Other carbon fixation pathways (map00720)
* Metabolic pathways (map01100)
* Microbial metabolism in diverse environments (map01120)
* Carbon metabolism (map01200)

Modules:
* Ethylmalonyl pathway (M00373)
* Hydroxypropionate-hydroxybutylate cycle (M00375)
* 3-Hydroxypropionate bi-cycle (M00376)
* Propanoyl-CoA metabolism, propanoyl-CoA => succinyl-CoA (M00741)

Name of this reaction: methylmalonyl-CoA epimerase
KEGG reaction R02765

Enzymes:
* methylmalonyl-CoA epimerase (EC 5.1.99.1)

Orthologs:
* methylmalonyl-CoA/ethylmalonyl-CoA epimerase (MCEE, epi, K05606): human MCEE

Cross-references:
* RHEA: 20556
